Subunit: PALS2
Organism: Homo sapiens

Complexes listed under this subunit:
1. VAM1-VELI1 complex: LIN7A, PALS2 [CORUM, Compleat; PMID 11311936]